Adenosylcobalamin biosynthesis in Clostridium novyi (strain NT)

Class: Cofactor biosynthesis

Member: Cobyric acid synthase, gene cobQ (NT01CX_2081), UniProt A0Q0K2
  Function: Catalyzes amidations at positions B, D, E, and G on adenosylcobyrinic A,C-diamide. NH(2) groups are provided by glutamine, and one molecule of ATP is hydrogenolyzed for each amidation.
  Evidence for the pathway: by sequence model

Sub-pathway: cob(II)yrinate a,c-diamide from sirohydrochlorin (anaerobic route)
Step 6 of 10: Cobalt-precorrin-5B C(1)-methyltransferase, gene cbiD (NT01CX_0581), UniProt A0Q345, EC 2.1.1.195
  Co-precorrin-5B + S-adenosyl-L-methionine = Co-precorrin-6A + S-adenosyl-L-homocysteine [RHEA:26285]
  Function: Catalyzes the methylation of C-1 in cobalt-precorrin-5B to form cobalt-precorrin-6A.
  Evidence for the pathway: by sequence model

Sub-pathway: adenosylcobalamin from cob(II)yrinate a,c-diamide
Step 7 of 7: Adenosylcobinamide-GDP ribazoletransferase, gene cobS (NT01CX_2079), UniProt A0Q0K0, EC 2.7.8.26
  alpha-ribazole + adenosylcob(III)inamide-GDP = adenosylcob(III)alamin + GMP + H(+) [RHEA:16049]
  alpha-ribazole 5'-phosphate + adenosylcob(III)inamide-GDP = adenosylcob(III)alamin 5'-phosphate + GMP + H(+) [RHEA:23560]
  Cofactors: Mg(2+)
  Location: Cell membrane; Multi-pass membrane protein
  Function: Joins adenosylcobinamide-GDP and alpha-ribazole to generate adenosylcobalamin (Ado-cobalamin). Also synthesizes adenosylcobalamin 5'-phosphate from adenosylcobinamide-GDP and alpha-ribazole 5'-phosphate.
  Evidence for the pathway: by sequence model
